oleylamide
Mus musculus, Comparative Toxicogenomics Database, MeSH C029407

Interactions in context:
- oleylamide binds to and results in increased activity of AHR protein (PMID 27633901)
- GABRB3 gene mutant form results in decreased susceptibility to oleylamide (PMID 11742254)

Effects on cell and tissue processes:
- [bisphenol F affects fatty acid metabolic process] which results in increased abundance of oleylamide, in Liver (PMID 38685157)
- [Glyphosate affects fatty acid metabolic process] which results in increased abundance of oleylamide, in Testis (PMID 37087751)
- [diosbulbin B results in increased response to chemical] which results in increased abundance of oleylamide, in Liver (PMID 32148032)
